Methylenediurea (cpd03816) in ModelSEED biochemistry

formula C3H8N4O2, charge 0, mass 132.0; SMILES NC(=O)NCNC(N)=O; InChIKey KQVLODRFGIKJHZ-UHFFFAOYSA-N

Synonyms: 1-[(carbamoylamino)methyl]urea; N,N''-methanediyldiurea; N,N''-methylenebis(urea); N,N''-methylenediurea; NH2-CO-NH-CH2-NH-CO-NH2

KEGG C06381; MetaCyc METHYLENEDIUREA; ChEBI 10790

Formed in:
- NH3 + N-(Carboxyaminomethyl)urea => H2O + Methylenediurea (rxn03506, EC 3.5.3.21)
Consumed in:
- 2 H2O + 2 H+ + Methylenediurea => CO2 + 2 NH3 + N-(Hydroxymethyl)urea (rxn03505, EC 3.5.3.21)